Organism: Stenotrophomonas maltophilia (strain K279a)

Sub-pathway: menaquinol from 1,4-dihydroxy-2-naphthoate
Step 2 of 2: Ubiquinone/menaquinone biosynthesis C-methyltransferase UbiE, gene ubiE (Smlt4065), UniProt B2FUU6, EC 2.1.1.163, 2.1.1.201
  a 2-demethylmenaquinol + S-adenosyl-L-methionine = a menaquinol + S-adenosyl-L-homocysteine + H(+) [RHEA:42640]
  a 2-methoxy-6-(all-trans-polyprenyl)benzene-1,4-diol + S-adenosyl-L-methionine = a 5-methoxy-2-methyl-3-(all-trans-polyprenyl)benzene-1,4-diol + S-adenosyl-L-homocysteine + H(+) [RHEA:28286]
  Function: Methyltransferase required for the conversion of demethylmenaquinol (DMKH2) to menaquinol (MKH2) and the conversion of 2-polyprenyl-6-methoxy-1,4-benzoquinol (DDMQH2) to 2-polyprenyl-3-methyl-6-methoxy-1,4-benzoquinol (DMQH2).
  Evidence for the pathway: by sequence model

Pathway: menaquinone biosynthesis (quinol/quinone metabolism) in Stenotrophomonas maltophilia (strain K279a).
